vim (ZFIN:ZDB-GENE-011212-3)
GO-CAM causal activity model. Organism: Danio rerio.

Annotated activities:
- vim acts causally upstream of or within wound healing [mutant phenotype: PMID 29336778]